FCGR3A (Homo sapiens): relations recorded in Comparative Toxicogenomics Database
This database curates links between chemicals and genes. Its gene-to-gene pairs are inferred by rule, often only because both genes are linked to the same chemical, so the cited papers may not show a direct effect.

FCGR3A is affected by 4-nonylphenol [PMID 23626723]; 4-tert-octylphenol [PMID 23626723]; 5-aza-2'-deoxycytidine [PMID 21095227]; Arsenic Trioxide [PMID 20458559]; CGP 52608 [PMID 28238834]; Mercury [PMID 16823088]; S-(1,2-dichlorovinyl)-L-cysteine [PMID 35811015]; all-trans-retinoic acid [PMID 7579340, 33167477]; benzo[a]pyrene [PMID 27901495]; bisphenol A [PMID 32080224]; calcitriol [PMID 26485663]; doxorubicin [PMID 17852453]; lipopolysaccharide [PMID 31059760, 35811015]; nickel atom [PMID 23195993]; paracetamol [PMID 31059760]; progesterone [PMID 21540246]; ziram [PMID 18670896].
FCGR3A is in a complex with RORA.